A compound

## Properties
Formula: C24H40O5
Exact mass: 408.2876
Mol weight: 408.57

## Pathways
Secondary bile acid biosynthesis (map00121)

## Classification
Lipids > ST  Sterol lipids > ST04 Bile acids and derivatives > ST0401 C24 bile acids, alcohols, and derivatives

The compound described above: Avicholate
KEGG compound C17667
Also called: Avicholic acid

## Cross-references
PubChem: 96024010
ChEBI: 81261
LIPIDMAPS: LMST04010107
NIKKAJI: J1.772.832F
